Photoreceptor cell development enabled by atxn3 Drer
Organism: Danio rerio
Type: Gene Ontology causal activity model
Gene products: atxn3

Activities:
1. activity of atxn3 [PMID 33176149]
   is causally upstream of or within photoreceptor cell development [PMID 33176149]